Organism: Rhodospirillum rubrum (strain ATCC 11170 / ATH 1.1.1 / DSM 467 / LMG 4362 / NCIMB 8255 / S1)

Sub-pathway: (R)-lactate from methylglyoxal
Step 2 of 2: Hydroxyacylglutathione hydrolase, gene gloB (Rru_A3270), UniProt Q2RP80, EC 3.1.2.6
  an S-(2-hydroxyacyl)glutathione + H2O = a 2-hydroxy carboxylate + glutathione + H(+) [RHEA:21864]
  Cofactors: Zn(2+)
  Function: Thiolesterase that catalyzes the hydrolysis of S-D-lactoyl-glutathione to form glutathione and D-lactic acid.
  Evidence for the pathway: by sequence model

Pathway: methylglyoxal degradation (secondary metabolite metabolism) in Rhodospirillum rubrum (strain ATCC 11170 / ATH 1.1.1 / DSM 467 / LMG 4362 / NCIMB 8255 / S1).
